Reaction class: C1a-C1b:*-C4a:C1b-C1b
KEGG reaction class RC00987 (atom-type changes at the reaction centre, the different atoms and the matched atoms)

Substrate-product pairs:
Heptadecane / Octadecanal

Reactions:
Octadecanal + Oxygen + 2 NADPH + 2 H+ <=> Heptadecane + Formate + H2O + 2 NADP+ (R03728)
